IFNA8 (Homo sapiens): relations recorded in Comparative Toxicogenomics Database
This database curates links between chemicals and genes. Its gene-to-gene pairs are inferred by rule, often only because both genes are linked to the same chemical, so the cited papers may not show a direct effect.

IFNA8 changes the state of MAPK1 [PMID 19129670]; MAPK3 [PMID 19129670].
IFNA8 is affected by CGP 52608 [PMID 28238834]; Mercury [PMID 16823088]; all-trans-retinoic acid [PMID 33167477]; cadmium atom [PMID 35301059].
IFNA8 is in a complex with RORA.